MYH9: innate immunity interactions
Curated in InnateDB. Organism: Homo sapiens.

- Complex of 103 interactors (physical association). anti bait coimmunoprecipitation, peripheral blood, PMID 22278372
- ISG15 interacts with MYH9 (physical association). affinity chromatography technology, PMID 16009940; unspecified method, epithelial cell, cervical cancer cell line, PMID 16009940
- MYH9 interacts with IRF1 (physical association; MYH9 dna). electrophoretic mobility supershift assay, myeloblast, promyelocytic leukemia cell line, PMID 15496418; unspecified method, PMID 15496418
- MYH9 interacts with IRF2 (transcriptional regulation; MYH9 dna). electrophoretic mobility supershift assay, fibroblast, embryonic fibroblast cell line, PMID 15496418; chromatin immunoprecipitation assays, fibroblast, embryonic fibroblast cell line, PMID 15496418
- MYH9 interacts with Stat3 (physical association). pull down, epithelial cell, embryonic kidney cell line, PMID 24013128
- MYH9 interacts with TSGA10 (physical association). affinity chromatography technology, macrophage, peripheral blood, PMID 20797700
- MYH9 physically interacts with EMD (physical interaction). affinity chromatography technology, epithelial cell, cervical cancer cell line, PMID 17620012
- MYH9 physically interacts with TRAF4 (physical interaction). anti tag coimmunoprecipitation, epithelial cell, large cell lung cancer cell line, PMID 16969126
- TLR4 interacts with MYH9 (physical association). coimmunoprecipitation, blood platelet, PMID 24489676
- Ubiquitination reaction involving MYH9 and UBB (ubiquitination reaction). ubiquitinase assay, T cell, T-lymphocyte cell line, PMID 24816145